MNXR130457: carboxylesterase

Reaction: 3-(2,2-dichlorovinyl)-2,2-dimethylcyclopropanecarboxylic acid + cyanide + 3-phenoxybenzaldehyde = esfenvalerate + H2O
Not balanced or not checked.
Compounds:
- 3-(2,2-dichlorovinyl)-2,2-dimethylcyclopropanecarboxylic acid (MNXM1105845; chebi:39308), C8H10Cl2O2, charge 0, SMILES CC1(C)C(C=C(Cl)Cl)C1C(=O)O
- cyanide (MNXM1107738; chebi:17514), CN, charge -1, SMILES [C-]#N
- 3-phenoxybenzaldehyde (MNXM164269; envipathM:d817c31c-d879-44c8-913d-2963d42f8203/compound/d94ed552-9090-4e9b-ae65-96a9f3b542a8), C13H10O2, charge 0, SMILES O=CC1=CC=CC(OC2=CC=CC=C2)=C1
- esfenvalerate (MNXM52579; chebi:39346), C25H22ClNO3, charge 0, SMILES CC(C)[C@H](C(=O)O[C@H](C#N)C1=CC(OC2=CC=CC=C2)=CC=C1)C1=CC=C(Cl)C=C1
- H2O (WATER; mnx:WATER), H2O, charge 0, SMILES [H]O[H]
EC numbers: 3.1.1.1 (carboxylesterase)

The same reaction in each source database:
- SABIO-RK 11377: H2O + Esfenvalerate = Cyanide + cis-Dichlorochrysanthemic acid + 3-Phenoxybenzaldehyde
